Curated chemical-gene interactions, Comparative Toxicogenomics Database
Organism: Rattus norvegicus

Effects on cell and tissue processes:
- [triptolide affects amino acid biosynthetic process] which results in decreased abundance of the compound, in Kidney (PMID 32519852)

Compound: alpha-ketobutyric acid (MeSH C005087)
